gentian root extract
Mus musculus, Comparative Toxicogenomics Database, MeSH C000713218

Interactions in context:
- gentian root extract inhibits the reaction [Carbon Tetrachloride results in decreased expression of CAT protein] (PMID 37894611)
- gentian root extract inhibits the reaction [Carbon Tetrachloride results in increased expression of FAS mRNA] (PMID 37894611)
- gentian root extract inhibits the reaction [Carbon Tetrachloride results in increased expression of GOT1 protein] (PMID 37894611)
- gentian root extract inhibits the reaction [Carbon Tetrachloride results in increased expression of GPT protein] (PMID 37894611)
- gentian root extract inhibits the reaction [Carbon Tetrachloride results in decreased expression of HMOX1 mRNA] (PMID 37894611)
- gentian root extract inhibits the reaction [Carbon Tetrachloride results in decreased expression of HMOX1 protein] (PMID 37894611)
- gentian root extract inhibits the reaction [Carbon Tetrachloride results in increased expression of IL1A protein] (PMID 37894611)
- gentian root extract inhibits the reaction [Carbon Tetrachloride results in increased expression of IL6 protein] (PMID 37894611)
- gentian root extract inhibits the reaction [Carbon Tetrachloride results in increased expression of MAPK1 mRNA] (PMID 37894611)
- gentian root extract inhibits the reaction [Carbon Tetrachloride results in decreased expression of NFE2L2 mRNA] (PMID 37894611)
- gentian root extract inhibits the reaction [Carbon Tetrachloride results in decreased expression of NFE2L2 protein] (PMID 37894611)
- gentian root extract inhibits the reaction [Carbon Tetrachloride results in decreased expression of NFKBIA protein] (PMID 37894611)
- gentian root extract inhibits the reaction [Carbon Tetrachloride results in decreased expression of NR1H4 mRNA] (PMID 37894611)
- gentian root extract inhibits the reaction [Carbon Tetrachloride results in decreased expression of SOD1 protein] (PMID 37894611)
- gentian root extract inhibits the reaction [Carbon Tetrachloride results in increased expression of TLR4 mRNA] (PMID 37894611)
- gentian root extract inhibits the reaction [Carbon Tetrachloride results in increased expression of TLR4 protein] (PMID 37894611)
